Type: synthetic organic

Targets:
- hydroxysteroid 17-beta dehydrogenase 2 [Hsd17b2] (inhibitor, inhibition; pIC50 7.7; mouse; PMID 31343176)
- hydroxysteroid 17-beta dehydrogenase 2 [HSD17B2] (inhibitor, inhibition; pIC50 8.2; human; PMID 31343176)
- hydroxysteroid 17-beta dehydrogenase 2 [Hsd17b2] (inhibitor, inhibition; pIC50 8.0; rat; PMID 31343176)

Ligand: compound 24 [PMID: 31343176]